# peptide chain release factor subunit 1
KEGG ortholog K03265
Symbol: ETF1, ERF1

Pathways
mRNA surveillance pathway (map03015)

Functional classification
KEGG Orthology (KO) > Brite Hierarchies > Protein families: genetic information processing > Messenger RNA biogenesis
KEGG Orthology (KO) > Brite Hierarchies > Protein families: genetic information processing > Translation factors
Messenger RNA biogenesis > Eukaryotic type > mRNA surveillance and transport factors > Surveillance factors > Surveillance complex
Translation factors > Eukaryotic type > Release factors

Genes in model organisms
Homo sapiens (human): ETF1
Mus musculus (house mouse): Etf1
Drosophila melanogaster (fruit fly): eRF1
Caenorhabditis elegans (nematode): erfa-1
Saccharomyces cerevisiae (budding yeast): SUP45
Arabidopsis thaliana (thale cress): ERF1-2, ERF1-3, ERF1-1
Rattus norvegicus (rat): Etf1
Danio rerio (zebrafish): etf1b, etf1a
Schizosaccharomyces pombe (fission yeast): erf1
Oryza sativa japonica (Japanese rice): 4326511, 4333840, 4338603, 4343757

Cross-references
COG: COG1503
GO: 0003747

References
Frolova L et al. A highly conserved eukaryotic protein family possessing properties of polypeptide chain release factor. Nature 372:701-3 (1994) PMID:7990965
